GABRB3 (Homo sapiens): relations recorded in Comparative Toxicogenomics Database
Pathway Commons computed the links between genes from records about chemicals. Many just mean that two genes share a chemical or a treatment in the cited papers.

GABRB3 has its expression controlled by NOG [PMID 27188386].
GABRB3 has its state changed by ABAT [PMID 9316872, 18762200, 21111751, 29038840]; AKR1C3 [PMID 25463305, 29038840]; ESR1 [PMID 9316872, 18762200, 19211896, 21111751, 29038840]; GAD1 [PMID 9316872, 9634146, 11875278, 12376704, 15368530, 15571623 and 3 more]; SLC6A1 [PMID 9316872, 15981712, 18762200, 21111751, 21748804, 28621878 and 1 more]; SLC6A11 [PMID 9316872, 18762200, 21111751, 21748804, 29038840]; SLC6A13 [PMID 9316872, 18762200, 21111751, 21748804, 29038840]; SRD5A1 [PMID 12957225, 25463305, 29038840]; TRPV6 [PMID 9316872, 21146870].
GABRB3 is affected by 17beta-estradiol [PMID 16000229]; 3alpha-hydroxy-5beta-pregnan-20-one [PMID 29038840]; Arsenic Trioxide [PMID 26705709]; all-trans-retinoic acid [PMID 21934132]; all-trans-retinol [PMID 17225872]; alpha-hexachlorocyclohexane [PMID 9316872]; atrazine [PMID 22378314]; belinostat [PMID 26272509, 27188386]; benzamide [PMID 18762200]; benzo[a]pyrene [PMID 27901495]; bicuculline [PMID 29038840]; bisphenol A [PMID 31601247]; butanal [PMID 26079696]; cadmium atom [PMID 23369406]; copper(II) sulfate [PMID 19549813]; delta-hexachlorocyclohexane [PMID 9316872]; dexamethasone [PMID 9316872]; diazepam [PMID 29038840]; dorsomorphin [PMID 27188386]; doxorubicin [PMID 29803840]; endosulfan [PMID 11312652]; entinostat [PMID 26272509, 27188386]; etomidate [PMID 21111751]; felbamate [PMID 17056029]; fipronil [PMID 11312652, 29038840].
GABRB3 is affected by flumazenil [PMID 8632757]; flunitrazepam; fulvestrant [PMID 31601247]; gamma-aminobutyric acid [PMID 8161449, 9316872, 18762200, 21111751, 29038840]; hexachlorocyclohexane [PMID 9316872, 11312652]; lanthanum atom [PMID 9316872]; mercury dibromide [PMID 26272509, 27188386]; mercury dichloride [PMID 27188386]; methylmercury chloride [PMID 23179753, 26272509, 27188386, 28001369]; muscimol; p-chloromercuribenzoic acid [PMID 26272509, 27188386]; panobinostat [PMID 26272509, 27188386]; pentobarbital [PMID 9316872]; phenylmercury acetate [PMID 26272509, 27188386]; picrotoxin [PMID 9316872]; picrotoxinin [PMID 29038840]; propofol [PMID 9316872, 22029276, 29038840]; sodium arsenite [PMID 28589171]; sunitinib [PMID 31533062]; tert-Butylbicyclophosphorothionate; testosterone [PMID 33359661]; trichostatin A [PMID 24935251, 26272509, 27188386]; valproic acid [PMID 23179753, 24383497, 24935251, 25979313, 26272509, 27188386 and 3 more]; vorinostat [PMID 26272509, 27188386]; zolpidem.
GABRB3 is in a complex with GABRA1 [PMID 14681455, 18563923, 18790874]; GABRA2 [PMID 14681455, 18790874]; GABRA4 [PMID 14681455, 18790874, 35355020]; GABRA6 [PMID 14681455, 18790874, 19765192]; GABRB1; GABRD [PMID 14681455, 18790874, 19765192, 35355020]; GABRG1; GABRG2 [PMID 14681455, 18563923, 18790874].